Reaction: 5-Methoxytryptophol [side 1] = 5-Methoxytryptophol [side 2]
Mass and charge balanced. Transport between compartments.
Compounds:
- 5-Methoxytryptophol (MNXM14897; chebi:89851), C11H13NO2, charge 0, SMILES COC1=CC=C2NC=C(CCO)C2=C1

The same reaction in each source database:
- BiGG: 5-methoxytryptophol [extracellular] = 5-methoxytryptophol [cytosol]
- BiGG: 5-methoxytryptophol [model boundary] = 5-methoxytryptophol [extracellular]
- VMH: 5-methoxytryptophol [cytosol] => 5-methoxytryptophol [extracellular]

Names: 5-Methoxytryptophol Transport, Cytosol; Exchange of 5-Methoxytryptophol

Source identifiers: BiGG CE6205te, BiGG EX_CE6205_e, VMH CE6205te
MetaNetX MNXR155182
